APLP1 (amyloid beta (A4) precursor-like protein 1)
Signalling relations curated in SPIKE. Organism: Homo sapiens.

- Downstream: APLP1 regulates (effect not stated) PRNP. Extracted automatically from Kegg XML filespath:hsa05060
- Interacts with: NACA (IP) [PMID 16169070]; ZNF24 (IP) [PMID 16169070]; UTP14A (IP) [PMID 15383276, 16713569]; PNP (IP) [PMID 16169070]; GDF9 (IP) [PMID 15383276, 16713569]; GSTM4 (IP) [PMID 16169070]; TOE1 (IP) [PMID 16169070]; HLA-DQA1 (IP) [PMID 16169070]; PCDHA4 (IP) [PMID 16169070]; TCF21 (IP) [PMID 16169070]; STX5 (IP) [PMID 16169070]; CDKN2C (IP) [PMID 16169070]; TK1 (IP) [PMID 16169070]; TMSB4X (Y2H) [PMID 17145710]; MPHOSPH6 (IP) [PMID 16169070]; HSPE1 (IP) [PMID 16169070]; SETDB1 (IP) [PMID 15383276, 16713569]; EIF2S2 (IP) [PMID 16169070]; LRIF1 (Y2H) [PMID 15383276]; SAT1 (IP) [PMID 16169070]; PHF10 (IP) [PMID 16169070]; TSC22D1 (IP) [PMID 16169070]; EEF1A1 (IP) [PMID 15383276, 16713569]; CRCT1 (IP) [PMID 16169070]; ING5 (IP) [PMID 15383276, 16713569]
- Interacts with: APBB1 (IP) [PMID 16713569]; PRNP (IP) [PMID 16713569]